Three kinds of inflammasome pathways associated with pyroptosis
Relevance of the Pyroptosis-Related Inflammasome Pathway in the Pathogenesis of Diabetic Kidney Disease. Pan Liu, et al. Front Immunol. 2021;12:603416. PMC7937695, F1

The three kinds of inflammasome pathways associated with pyroptosis. (1) Canonical inflammasome pathway associated with pyroptosis; (2) non-canonical inflammasome pathway associated with pyroptosis; (3) caspase-3 mediated inflammasome pathway associated with pyroptosis. LPS, Lipopolysaccharide.

Possible Homo sapiens genes, matched automatically to the figure's text: FADD, GSDMD, GSDME
